OR7E156P (Homo sapiens): relations recorded in Comparative Toxicogenomics Database

OR7E156P is affected by Lactic Acid [PMID 30851411]; aflatoxin B1 [PMID 27153756]; all-trans-retinoic acid [PMID 23724009]; lead(0) [PMID 33194959]; pentanal [PMID 26079696]; valproic acid [PMID 29154799].